Epm2a: innate immunity interactions
Curated in InnateDB. Organism: Mus musculus.

- Epm2a physically interacts with Gsk3b (physical interaction). coimmunoprecipitation, fibroblast, fibroblast cell line, PMID 16959610
- Phosphorylation of Epm2a by Gsk3b (dephosphorylation; Epm2a as enzyme target, Gsk3b as enzyme). protein kinase assay, fibroblast, embryonic fibroblast cell line, PMID 16959610